Reaction: N-acetyl-D-glucosamine (MNXM1105935) + alpha-D-galactose 1-phosphate (MNXM1364213) = phosphate (MNXM9)
Not balanced or not checked.
Compounds:
- N-acetyl-D-glucosamine (MNXM1105935; chebi:506227), C8H15NO6, charge 0, SMILES CC(=O)N[C@H]1C(O)O[C@H](CO)[C@@H](O)[C@@H]1O
- alpha-D-galactose 1-phosphate (MNXM1364213; chebi:58336), C6H11O9P, charge -2, SMILES O=P([O-])([O-])O[C@H]1O[C@H](CO)[C@H](O)[C@H](O)[C@H]1O
- phosphate (MNXM9; chebi:43474), HO4P, charge -2, SMILES [H]OP(=O)([O-])[O-]

The same reaction in each source database:
- ModelSEED: Phosphate = N-Acetyl-D-glucosamine + D-Galactose 1-phosphate

Names: beta-D-galactopyranosyl-(1->3)-N-acetyl-D-hexosamine:phosphate; galactosyltransferase; 1,3-beta-galactosyl-N-acetylhexosamine phosphorylase
EC numbers: 2.4.1.211 (1,3-beta-galactosyl-N-acetylhexosamine phosphorylase)
Source identifiers: ModelSEED rxn07024
MetaNetX MNXR135459
